Pathway: L-lysine biosynthesis via DAP pathway
Organism: Sphingopyxis alaskensis (strain DSM 13593 / LMG 18877 / RB2256) (Sphingomonas alaskensis)

Class: Amino-acid biosynthesis

Sub-pathway: (S)-tetrahydrodipicolinate from L-aspartate
Step 3 of 4: 4-hydroxy-tetrahydrodipicolinate synthase, gene dapA (Sala_1731), UniProt Q1GSC8, EC 4.3.3.7
  L-aspartate 4-semialdehyde + pyruvate = (2S,4S)-4-hydroxy-2,3,4,5-tetrahydrodipicolinate + H2O + H(+) [RHEA:34171]
  Location: Cytoplasm
  Evidence for the pathway: by sequence model

Sub-pathway: LL-2,6-diaminopimelate from (S)-tetrahydrodipicolinate (succinylase route)
Step 3 of 3: Succinyl-diaminopimelate desuccinylase, gene dapE (Sala_2019), UniProt Q1GRJ2, EC 3.5.1.18
  N-succinyl-(2S,6S)-2,6-diaminopimelate + H2O = (2S,6S)-2,6-diaminopimelate + succinate [RHEA:22608]
  Cofactors: Zn(2+), Co(2+)
  Evidence for the pathway: by sequence model

Sub-pathway: DL-2,6-diaminopimelate from LL-2,6-diaminopimelate
Step 1 of 1: Diaminopimelate epimerase, gene dapF (Sala_2730), UniProt Q1GPI7, EC 5.1.1.7
  (2S,6S)-2,6-diaminopimelate = meso-2,6-diaminopimelate [RHEA:15393]
  Location: Cytoplasm
  Evidence for the pathway: by sequence model
